Pathway: NAD(+) biosynthesis
Organism: Pseudomonas syringae pv. syringae (strain B728a)

Class: Cofactor biosynthesis

Sub-pathway: nicotinate D-ribonucleotide from nicotinate
Step 1 of 1: Nicotinate phosphoribosyltransferase, gene pncB (Psyr_0595), UniProt Q4ZYV7, EC 6.3.4.21
  5-phospho-alpha-D-ribose 1-diphosphate + nicotinate + ATP + H2O = nicotinate beta-D-ribonucleotide + ADP + phosphate + diphosphate [RHEA:36163]
  Function: Catalyzes the synthesis of beta-nicotinate D-ribonucleotide from nicotinate and 5-phospho-D-ribose 1-phosphate at the expense of ATP.
  Evidence for the pathway: by sequence model

Sub-pathway: deamido-NAD(+) from nicotinate D-ribonucleotide
Step 1 of 1: Probable nicotinate-nucleotide adenylyltransferase, gene nadD (Psyr_4368), UniProt Q4ZN74, EC 2.7.7.18
  nicotinate beta-D-ribonucleotide + ATP + H(+) = deamido-NAD(+) + diphosphate [RHEA:22860]
  Evidence for the pathway: by sequence model

Sub-pathway: NAD(+) from deamido-NAD(+) (ammonia route)
Step 1 of 1: NH(3)-dependent NAD(+) synthetase, gene nadE (Psyr_0594), UniProt Q4ZYV8, EC 6.3.1.5
  deamido-NAD(+) + NH4(+) + ATP = AMP + diphosphate + NAD(+) + H(+) [RHEA:21188]
  Evidence for the pathway: by sequence model

Sub-pathway: quinolinate from iminoaspartate
Step 1 of 1: Quinolinate synthase, gene nadA (Psyr_1542), UniProt Q4ZW81, EC 2.5.1.72
  iminosuccinate + dihydroxyacetone phosphate => quinolinate + phosphate + 2 H2O + H(+) [RHEA:25888]
  Cofactors: [4Fe-4S] cluster
  Location: Cytoplasm
  Evidence for the pathway: by sequence model
